U251
Organism: Homo sapiens
Source: CSPA celltype, cell type

Members (597):
A4GALT, ABCA1, ABCA8, ABCC1, ABCC5, ACP2, ACVR1, ADAM10, ADAM12, ADAM15, ADAM17, ADAM19, ADAM22, ADAMTS15, ADCY3, ADCY9, ADGRA3, ADGRE2, ADGRE5, ADGRG1, ADGRG6, ADGRL2, ADORA1, AGRN, AKAP11, ALCAM, AMIGO2, ANO6, ANTXR1, APLP2, APMAP, ARSL, ASAH1, ASPH, ATF6B, ATG9A, ATP1B1, ATP1B3, ATP6AP1, ATP6V0A1, ATP6V0A2, ATRAID, ATRN, AXL, B3GNT2, B4GALT3, B4GAT1, BCAM, BIRC6, BMPR2
BPNT2, BSCL2, BSG, BST2, BTN2A1, C11orf24, C1QTNF2, C1orf159, CADM1, CADM4, CALCRL, CALU, CANT1, CANX, CASD1, CCDC126, CCT4, CD109, CD151, CD164, CD274, CD276, CD302, CD44, CD46, CD47, CD5, CD55, CD58, CD59, CD63, CD70, CD74, CD80, CD82, CD83, CDH13, CDH2, CDH4, CDH6, CELSR2, CEMIP2, CERS2, CHST11, CHST12, CHST3, CHST7, CHSY3, CLCN2, CLDND1
CLEC2B, CLMP, CLN5, CLPTM1, CLPTM1L, CLU, CNNM2, CNNM3, CNNM4, CNTN1, CNTNAP1, CNTNAP2, COL12A1, COL14A1, COL1A2, COL5A1, COL6A2, COL6A3, COL6A6, COL7A1, COLGALT1, COLGALT2, CPD, CREG1, CRELD2, CRIM1, CRTAP, CSF1, CSPG5, CTSC, CTSD, CTSL, CXCL16, DAG1, DCBLD1, DCBLD2, DDR2, DKK3, DMTF1, DNER, DPY19L4, DSG2, ECE1, EDEM3, EEF1A1, EFNB2, EGFR, ELFN2, ELOVL4, EMC1
EMP1, EMP3, ENPP1, ENTPD7, ENTREP3, EOGT, EPHA2, EPHA3, EPHA5, EPHB1, EPHB2, EPHB3, EPHB4, ERAP1, ERAP2, ERBB2, ERGIC2, ERLIN1, ERO1A, ERO1B, EVI2A, EXTL3, F2R, F3, FAM171A1, FAM174A, FAM174B, FAM234A, FAP, FAS, FAT1, FAT3, FAT4, FBN1, FGA, FGFRL1, FICD, FKBP10, FKBP7, FKRP, FKTN, FLNA, FLRT2, FN1, FREM2, FSTL1, GALNT11, GBA1, GFRA1, GGCX
GGT1, GGT5, GLCE, GLG1, GLMP, GLT8D1, GNPTAB, GNS, GOLIM4, GOLM1, GOLM2, GPC1, GPC4, GPNMB, GPR107, GPR155, GPR176, GPR39, GRN, GUSB, GXYLT1, HEG1, HEXA, HEXB, HFE, HGSNAT, HNRNPK, HNRNPU, HS2ST1, HSP90B1, HSPA13, HSPA8, HYAL2, HYOU1, ICAM5, IFNAR1, IFNGR1, IGF1R, IGF2R, IGHG4, IGSF1, IGSF3, IGSF8, IKBIP, IL10RB, IL13RA1, IL13RA2, IL17RA, IL17RD, IL1RAP
IL27RA, IL6ST, INSR, ITFG1, ITGA1, ITGA2, ITGA2B, ITGA3, ITGA4, ITGA5, ITGA6, ITGA7, ITGAV, ITGB1, ITGB3, ITGB4, ITGB5, ITGB8, ITM2B, ITPR1, ITPR3, JAG1, JAM2, JAM3, KIAA0319L, KIRREL1, L1CAM, LAMA4, LAMA5, LAMB1, LAMC1, LAMP1, LAMP2, LEMD2, LEPR, LGALS3BP, LGMN, LIPA, LMAN2, LMAN2L, LMBRD1, LMBRD2, LNPEP, LOX, LRP1, LRP10, LRP11, LRP12, LRP5, LRRC15
LRRC8A, LRRC8B, LSAMP, LTBP3, LTBR, LY75, M6PR, MAN2A1, MAN2A2, MAN2B1, MAN2B2, MARCKS, MBTPS2, MCAM, MDGA1, MEGF8, MELTF, MET, METTL9, MFSD8, MGAT4B, MGAT5, MGAT5B, MIA3, MICA, MICB, MILR1, MME, MOXD1, MPZL1, MR1, MRC2, MUC4, MYORG, NAGLU, NAGPA, NCAM1, NCEH1, NCLN, NCSTN, NECTIN1, NECTIN2, NECTIN3, NEGR1, NEMP1, NEO1, NLGN1, NOP56, NOTCH2, NPC1
NPTN, NRCAM, NRP1, NRP2, NT5E, NTM, NTNG1, NTRK2, NUP210, NXF2B, OGFOD1, OSMR, OSTM1, P3H1, P3H4, P4HA1, P4HA2, PACC1, PANX1, PARM1, PCDH1, PCDH17, PCDH20, PCDH7, PCDH9, PCDHGA9, PCDHGB1, PCDHGC3, PCDHGC5, PCYOX1, PDCD1LG2, PDE4B, PFN1, PIEZO1, PIGG, PIGS, PIGT, PKD2, PLAT, PLAU, PLAUR, PLBD2, PLD3, PLOD1, PLOD2, PLOD3, PLPP1, PLPP2, PLTP, PLXNA1
PLXNA2, PLXNA3, PLXNB1, PLXNB2, PLXNB3, PLXND1, PMEPA1, PNPLA6, PODXL, POFUT2, POGLUT3, POMK, POMT1, POMT2, PON2, PPIB, PPT1, PRNP, PROCR, PROM1, PRSS23, PSAP, PTGFRN, PTK7, PTPRB, PTPRF, PTPRG, PTPRJ, PTPRK, PTPRS, PTPRZ1, PTTG1IP, PVR, PXDN, QSOX1, QSOX2, RCN1, RELL1, RFNG, RNF13, ROBO1, RPN1, RTN4R, RYK, RYR3, S1PR1, S1PR2, S1PR3, SCAP, SCARB1
SCARB2, SDK1, SEL1L, SEL1L3, SEMA3A, SEMA3C, SEMA4C, SEMA4D, SEMA4F, SEMA6B, SEMA7A, SERINC1, SERPINA1, SERPINE2, SERPINH1, SGCB, SGCE, SIDT2, SIL1, SIRPA, SLC11A2, SLC12A2, SLC12A6, SLC12A9, SLC15A2, SLC15A4, SLC19A1, SLC19A2, SLC1A3, SLC1A4, SLC1A5, SLC22A4, SLC22A5, SLC23A2, SLC26A2, SLC29A1, SLC2A1, SLC2A13, SLC36A4, SLC38A1, SLC38A6, SLC38A9, SLC39A10, SLC39A14, SLC39A6, SLC3A2, SLC43A3, SLC44A2, SLC45A4, SLC46A1
SLC4A7, SLC5A3, SLC6A6, SLC6A8, SLC6A9, SLC7A1, SLC8B1, SLC9A1, SLC9A7, SLCO3A1, SLCO4A1, SLIT2, SLITRK2, SMO, SMPD1, SORCS1, SORT1, SPPL2A, SPPL2B, SPRING1, SSR1, SSR2, ST3GAL1, ST3GAL4, ST6GALNAC3, STIM1, STT3A, STT3B, SUCO, SULF2, SUN1, SUN2, SUSD2, SUSD5, SV2A, SYPL1, TENM2, TENM3, TENM4, TFPI, TFRC, TGFB1, TGFBR2, THBS1, THBS2, THSD1, THY1, TIMP1, TM2D1, TM9SF1
TM9SF3, TMCO3, TMED4, TMED7, TMED9, TMEM104, TMEM106B, TMEM106C, TMEM131, TMEM132A, TMEM181, TMEM200C, TMEM245, TMEM248, TMEM259, TMEM30A, TMEM63A, TMEM63B, TMEM87A, TMEM87B, TMEM9, TMX3, TNC, TNFRSF1A, TOR1AIP2, TOR1B, TPBG, TSPAN13, TSPAN15, TSPAN3, TSPAN31, TSPAN6, TTC17, TTYH3, TXNDC15, TYRO3, UGT8, ULBP2, UNC5B, UST, VASN, VCAN, VIM, VSIG10, WNT5A, WNT5B, ZNF844